# ω-PnTx3-3
Type: peptide

Targets:
Cav2.1 [Cacna1a] (channel blocker; rat; PMID 10884557)
Cav2.3 [Cacna1e] (channel blocker, antagonist; pIC50 7.9; rat; PMID 10884557)